Riboflavin biosynthesis in Escherichia coli O157:H7 (strain EC4115 / EHEC)

Class: Cofactor biosynthesis

Sub-pathway: 2-hydroxy-3-oxobutyl phosphate from D-ribulose 5-phosphate
Step 1 of 1: 3,4-dihydroxy-2-butanone 4-phosphate synthase, gene ribB (ECH74115_4355), UniProt B5YR87, EC 4.1.99.12
  D-ribulose 5-phosphate = (2S)-2-hydroxy-3-oxobutyl phosphate + formate + H(+) [RHEA:18457]
  Cofactors: Mg(2+), Mn(2+)
  Evidence for the pathway: by sequence model

Sub-pathway: 5-amino-6-(D-ribitylamino)uracil from GTP
Step 1 of 4: GTP cyclohydrolase-2, gene ribA (ECH74115_1911), UniProt B5YZQ8, EC 3.5.4.25
  GTP + 4 H2O = 2,5-diamino-6-hydroxy-4-(5-phosphoribosylamino)-pyrimidine + formate + 2 phosphate + 3 H(+) [RHEA:23704]
  Cofactors: Zn(2+)
  Evidence for the pathway: by sequence model

Sub-pathway: riboflavin from 2-hydroxy-3-oxobutyl phosphate and 5-amino-6-(D-ribitylamino)uracil
Step 1 of 2: 6,7-dimethyl-8-ribityllumazine synthase, gene ribH (ECH74115_0497), UniProt B5Z3R9, EC 2.5.1.78
  (2S)-2-hydroxy-3-oxobutyl phosphate + 5-amino-6-(D-ribitylamino)uracil = 6,7-dimethyl-8-(1-D-ribityl)lumazine + phosphate + 2 H2O + H(+) [RHEA:26152]
  Function: Catalyzes the formation of 6,7-dimethyl-8-ribityllumazine by condensation of 5-amino-6-(D-ribitylamino)uracil with 3,4-dihydroxy-2-butanone 4-phosphate. This is the penultimate step in the biosynthesis of riboflavin.
  Evidence for the pathway: by sequence model
